Gfi1: innate immunity interactions
Curated in InnateDB. Organism: Mus musculus.

- Bcl11b interacts with Gfi1 (physical association; Bcl11b dna, Gfi1 dna). chromatin immunoprecipitation assay, PMID 26231117
- Gfi1 interacts with Crlf2 (physical association; Crlf2 dna). chromatin immunoprecipitation assay, natural helper lymphocyte, PMID 24141388
- Gfi1 interacts with Gata3 (physical association; Gata3 dna). chromatin immunoprecipitation assay, natural helper lymphocyte, PMID 24141388
- Gfi1 interacts with Il17a (physical association; Il17a dna). chromatin immunoprecipitation assay, natural helper lymphocyte, PMID 24141388
- Gfi1 interacts with Il17rb (physical association; Il17rb dna). chromatin immunoprecipitation assay, natural helper lymphocyte, PMID 24141388
- Gfi1 interacts with Il1r1 (physical association; Il1r1 dna). chromatin immunoprecipitation assay, natural helper lymphocyte, PMID 24141388
- Gfi1 interacts with Il1rl1 (physical association; Il1rl1 dna). chromatin immunoprecipitation assay, natural helper lymphocyte, PMID 24141388
- Gfi1 interacts with Il5 (physical association; Il5 dna). chromatin immunoprecipitation assay, natural helper lymphocyte, PMID 24141388
- Gfi1 interacts with Itgae (physical association; Itgae dna). chromatin immunoprecipitation assay, natural helper lymphocyte, PMID 24141388
- Gfi1 interacts with Rorc (physical association; Rorc dna). chromatin immunoprecipitation assay, natural helper lymphocyte, PMID 24141388
- Gfi1 interacts with Sox4 (physical association; Sox4 dna). chromatin immunoprecipitation assay, natural helper lymphocyte, PMID 24141388
- Gfi1 interacts with Tgfbr3 (physical association; Tgfbr3 dna). chromatin immunoprecipitation assay, natural helper lymphocyte, PMID 24141388